Possible Homo sapiens genes, matched automatically to the figure's text: XIAP, ATF4, DDIT3, EIF2A, INSR

Caption: Modeling the calcium-mediated pro-apoptotic action of less toxic natural products. A. Less toxic natural products target a constrained helix 8 containing GPCR leading to the activation of a G protein. The Gαq/11 as well as the Gβ1 and Gβ2 subunits of the heterotrimeric G protein are released and activate PLC which results in the cleavage of PIP2 into InsP3 and DAG. InsP3 binds to the InsP3R, a Ca2+-channel in the ER membrane, leading to release of ER calcium into the cytoplasm. B. The rise in [Ca2+]i leads to activation of the intrinsic apoptotic pathway, by uptake of Ca2+ into the mitochondria, opening the mPTP and releasing SMAC/DIABLO and cytochrome c from the mitochondria and binding to XIAP and APAF1, respectively as part of the apoptosome. This leads to the activation of caspase 9 which in turn activates caspase 3 resulting in DNA fragmentation and apoptosis. Activation of calpains, Ca2+ activated endoproteases, leads to cleavage of calcium pumps (e.g. PMCA1), cytostructural proteins (e.g. fodrin) and nuclear substrates, resulting in the breakdown of cellular architecture and apoptosis. A lowering of ER calcium levels results in the unfolded protein response (UPR) due to the negative effect on Ca2+-dependent molecular chaperones such as GRP78. This is followed by activation of the signaling protein PERK which phosphorylates eIF2α and leads to the shutoff of mRNA translation except for certain transcripts like ATF4. This transcription factor activates the promotor of DDIT-3 (CHOP). DDIT-3 regulates additional genes leading to apoptosis. The increase in cytoplasmic calcium also leads to the activation of p53 and multiple pro-apoptotic gene products in different cellular compartments. Apoptosis is further enhanced by crosstalk between the aforementioned pathways.
Paper: Natural Products Induce a G Protein-Mediated Calcium Pathway Activating p53 in Cancer Cells. Paul R. van Ginkel, et al. Toxicol Appl Pharmacol. ;288(3):453-462. PMC4620942, Figure 5
Pathway figure: Modeling the calcium-mediated pro-apoptotic action of less toxic natural products
